LRRFIP2 (leucine rich repeat (in FLII) interacting protein 2)
Signalling relations curated in SPIKE. Organism: Homo sapiens.

Interacts with: DVL1 [PMID 15677333]; CFTR (Y2H) [PMID 17145710]